MAP3K6 (mitogen-activated protein kinase kinase kinase 6)
Signalling relations curated in SPIKE. Organism: Homo sapiens.

Interacts with: MAP3K5 (Y2H) [PMID 17210579]